Thyroxine
Xenopus tropicalis, Comparative Toxicogenomics Database, MeSH D013974

Thyroxine results in increased expression of mRNA:
- THRA, THRB (PMID 23112079)
